Pathway figure: Alternative mechanisms exist for the induction of inflammatory and apoptotic genes in the absence of the IFNA/B receptor during influenza virus infection
Paper: The Alpha/Beta Interferon Receptor Provides Protection against Influenza Virus Replication but Is Dispensable for Inflammatory Response Signaling   . Alan G. Goodman, et al. J Virol. 2010 Feb;84(4):2027-2037. PMC2812385, F7
Automatic matches of the figure's words to Homo sapiens gene names (unchecked): NR4A1, ING1, MDM2, PML, MYC, IRF5, EGR1, EIF2AK2, BCL3, RELA, JUNB, FOSL1, IRF7, MMP9, IRF1, RELB, CCL2, STAT1, BMP2, HOXA13, IL1B, NOS2, MGP, CASP4

Caption: Alternative mechanisms exist for the induction of inflammatory and apoptotic genes in the absence of the IFN-α/β receptor during influenza virus infection. An Ingenuity Pathways Analysis network diagram of select genes shown in Fig. was created. “Interferon response” genes are in light blue, and “inflammatory/apoptotic response” genes are in orange. Also included in this network are genes that were at least 2-fold (P < 0.01) upregulated only in infected IFN-αβR−/− and IFN-αβγR−/− MEFs but not in WT and IFN-γR−/− MEFs (shaded in yellow). The Venn diagram represents genes included in each set described above. Two genes are connected by an edge if they interact directly, with an arrow indicating the direction of interaction/activation. Solid lines represent interactions between yellow and orange gene sets or within the orange gene set. Dotted lines represent interactions between light blue and orange gene sets. Genes within categories which did not exhibit direct interactions between the gene sets were removed from the network. An example pathway is highlighted with blue edges to show how a gene that is activated only in the absence of the IFN-α/β receptor can potentially induce commonly regulated “inflammatory/apoptotic response” genes.
